carbendazim
Mus musculus, Comparative Toxicogenomics Database, MeSH C006698

Carbendazim results in increased expression of mRNA:
- Acaca, Agpat2, Dgat1, Dgat2, Foxa2, Il1b, Il6, Srebf1 (PMID 26071454)
- Cyp1a1 (PMID 27286660)

Carbendazim results in increased expression of protein:
- Ccnb1, Pttg1 (PMID 37506866)
- Il1b, Il6 (PMID 26071454)
- Cyp1a1 (PMID 27286660)

Carbendazim affects the localization of protein:
- Ahr (PMID 27286660)
- Esr1 (PMID 37506866)

Carbendazim affects the localization of protein modified form:
- Mapk1, Mapk3 (PMID 37506866)

Carbendazim results in increased activity of protein:
- Bub1b (PMID 37506866)

Carbendazim results in decreased expression of protein:
- Lpl (PMID 30496565)

Interactions in context:
- AHR protein affects the reaction [carbendazim results in increased expression of CYP1A1 protein] (PMID 27286660)
- 2-methyl-2H-pyrazole-3-carboxylic acid (2-methyl-4-o-tolylazophenyl)amide inhibits the reaction [carbendazim results in increased expression of CYP1A1 protein] (PMID 27286660)
- salicylamide inhibits the reaction [carbendazim results in increased expression of CYP1A1 protein] (PMID 27286660)

Effects on cell and tissue processes:
- carbendazim results in increased alpha-tubulin acetylation, in Oocytes (PMID 37506866)
- beta-Naphthoflavone inhibits the reaction [carbendazim results in increased apoptotic process], in Liver, Cell Line, Tumor (PMID 27286660)
- carbendazim results in increased apoptotic process, in Liver, Cell Line, Tumor (PMID 27286660)
- carbendazim results in increased detection of oxidative stress, in Liver, Cell Line, Tumor (PMID 27286660)
- [carbendazim affects meiotic cell cycle process involved in oocyte maturation] which results in increased female meiosis I, in Oocytes (PMID 37506866)
- [[carbendazim affects meiotic cell cycle process involved in oocyte maturation] which results in increased female meiosis I] which results in increased meiotic anaphase I, in Oocytes (PMID 37506866)
- [[carbendazim affects meiotic cell cycle process involved in oocyte maturation] which results in increased female meiosis I] which results in increased meiotic telophase I, in Oocytes (PMID 37506866)
- carbendazim affects fertilization, in Oocytes (PMID 37506866)
- carbendazim affects glucose homeostasis, in Serum (PMID 30496565)
- carbendazim results in increased histone H3-K27 methylation, in Oocytes (PMID 37506866)
- carbendazim results in increased histone H3-K27 trimethylation, in Oocytes (PMID 37506866)
- carbendazim results in increased histone H3-K9 trimethylation, in Oocytes (PMID 37506866)
- carbendazim affects host-mediated regulation of intestinal microbiota composition, in Gastrointestinal Tract (PMID 30496565)
- carbendazim affects meiotic cell cycle process involved in oocyte maturation, in Oocytes (PMID 37506866)
- carbendazim affects meiotic chromosome separation, in Oocytes (PMID 37506866)
- carbendazim affects meiotic spindle organization, in Oocytes (PMID 37506866)
- beta-Naphthoflavone inhibits the reaction [carbendazim results in increased negative regulation of mitotic cell cycle], in Liver, Cell Line, Tumor (PMID 27286660)
- carbendazim results in increased negative regulation of mitotic cell cycle, in Liver, Cell Line, Tumor (PMID 27286660)
- carbendazim results in decreased polar body extrusion after meiotic divisions, in Oocytes (PMID 37506866)
- carbendazim affects regulation of intestinal lipid absorption, in Intestines (PMID 30496565)
- carbendazim affects regulation of lipid metabolic process, in Liver (PMID 26071454)
- carbendazim affects regulation of triglyceride metabolic process, in Intestines (PMID 30496565)
- carbendazim affects triglyceride homeostasis, in Serum (PMID 30496565)
